Cela1 (MGI:MGI:95314)
Organism: Mus musculus
Type: Gene Ontology causal activity model

Annotated activities:
- Cela1 acts causally upstream of or within inflammatory response [PMID 17222338]
- Cela1 acts causally upstream of or within regulation of cell population proliferation [PMID 17222338]
- Cela1 acts causally upstream of or within tissue remodeling (occurs in lung connective tissue) [PMID 24793170]
- Cela1 acts causally upstream of or within exocrine pancreas development (results in development of pancreas) [PMID 17222338]
- Cela1 acts causally upstream of or within positive regulation of transcription by RNA polymerase II (input Ptf1a) [PMID 17222338]
- Cela1 acts causally upstream of or within negative regulation of transcription by RNA polymerase II (occurs in pancreas) [PMID 17222338]
- Cela1 acts causally upstream of or within regulation of cell differentiation [PMID 17222338]
- Cela1 acts causally upstream of or within positive regulation of angiogenesis [PMID 24793170]
- Cela1 acts causally upstream of or within multicellular organism growth [PMID 17222338]
- Cela1 acts causally upstream of or within digestive system development (results in development of pancreas) [PMID 17222338]
- Cela1 acts causally upstream of or within post-embryonic development [PMID 17222338]
- Cela1 acts causally upstream of or within positive regulation of transcription by RNA polymerase II (input Mycn) [PMID 17222338]
- Cela1 acts causally upstream of or within pancreas morphogenesis [PMID 17222338]
- Cela1 acts causally upstream of or within Wnt signaling pathway [PMID 17222338]
- Cela1 acts causally upstream of or within elastin catabolic process (occurs in lung connective tissue) [PMID 24793170]